Coumarins
Mus musculus, Comparative Toxicogenomics Database, MeSH D003374

Interactions in context:
- CES1C protein affects the susceptibility to [Soman co-treated with Coumarins] (PMID 21875074)
- Coumarins inhibits the reaction [Dextran Sulfate results in increased expression of IFNG protein] (PMID 25231984)
- Coumarins inhibits the reaction [Dextran Sulfate results in decreased expression of IL10 protein] (PMID 25231984)
- Coumarins inhibits the reaction [Dextran Sulfate results in increased expression of IL1B protein] (PMID 25231984)
- Coumarins inhibits the reaction [Dextran Sulfate results in increased expression of IL6 protein] (PMID 25231984)
- Coumarins inhibits the reaction [Dextran Sulfate results in increased activity of MPO protein] (PMID 25231984)
- Coumarins analog inhibits the reaction [[Thioglycolates co-treated with Lipopolysaccharides] results in increased expression of TNF protein] (PMID 25231984)
- Coumarins inhibits the reaction [Dextran Sulfate results in increased expression of TNF protein] (PMID 25231984)
